Type: protein
Organism: Homo sapiens

Targets:
[this protein] down-regulates Epigenetic_regulation (phenotype) (indirect). PMID 28793257
[this protein] up-regulates CCND1 by binding. PMID 15713663
[this protein] up-regulates the activity of ZNF318 by binding. PMID 16469430
[this protein] is a component of BHC complex (complex). PMID 15325272
[this protein] is a component of CoREST-HDAC complex (complex). PMID 11171972
[this protein] is a component of MBD2/NuRD complex (complex). PMID 27098840
[this protein] is a component of MBD3/NuRD complex (complex). PMID 27098840
[this protein] is a component of MECP2/SIN3A/HDAC complex (complex). PMID 9620804
[this protein] represses the expression of CIITA by deacetylation. PMID 19041327
[this protein] down-regulates the activity of YY1 by deacetylation. PMID 11486036
[this protein] represses the expression of HPGD by transcriptional regulation (indirect). PMID 19010907
[this protein] represses the expression of SNAI2 by transcriptional regulation (indirect). PMID 23836662
[this protein] represses the expression of TWIST1 by transcriptional regulation (indirect). PMID 23836662

Regulator: HDAC2
Identifier: Q92769
Protein name: Histone deacetylase 2